7-cyano-7-deazaguanine biosynthesis in Trichodesmium erythraeum (strain IMS101)

Class: Purine metabolism

Member: 7-cyano-7-deazaguanine synthase, gene queC (Tery_1877), UniProt Q114E1, EC 6.3.4.20
  7-carboxy-7-carbaguanine + NH4(+) + 2 ATP => 7-cyano-7-carbaguanine + 2 AMP + 2 diphosphate + 2 H(+) [RHEA:27982]
  7-carboxy-7-carbaguanine + ATP + H(+) => 7-carboxyadenylyl-7-carbaguanine + diphosphate [RHEA:85175]
  7-carboxyadenylyl-7-carbaguanine + NH4(+) => 7-amido-7-carbaguanine + AMP + 2 H(+) [RHEA:85179]
  7-amido-7-carbaguanine + ATP => 7-iminomethyladenylyl-7-carbaguanine + diphosphate [RHEA:85183]
  7-iminomethyladenylyl-7-carbaguanine => 7-cyano-7-carbaguanine + AMP + H(+) [RHEA:85187]
  Cofactors: Zn(2+)
  Function: Catalyzes the ATP-dependent conversion of 7-carboxy-7-deazaguanine (CDG) to 7-cyano-7-deazaguanine (preQ(0)).
  Evidence for the pathway: by sequence model
